Text mining of the figure suggests these Homo sapiens genes: KLHL27, RHOB, RAP1A, RHOA

Caption: Inhibition of isoprenoid biosynthetic pathway by ATST [modified from Holstein et al. (Holstein et al. )]
Paper: Metabolism of tocotrienols in animals and synergistic inhibitory actions of tocotrienols with atorvastatin in cancer cells. Zhihong Yang, et al. Genes Nutr. 2012 Jan;7(1):11-18. PMC3250521, Fig. 4
Pathway figure: Inhibition of isoprenoid biosynthetic pathway by ATST [modified from Holstein et al
